RHEA:26055: valienol-1-phosphate guanylyltransferase

Enzyme classification: EC 2.7.7.91, valienol-1-phosphate guanylyltransferase
Equation: valienol 1-phosphate + GTP + H(+) = GDP-valienol + diphosphate
Left side:
- valienol 1-phosphate [valienol 1-phosphate(2−)]: CHEBI:91252; formula C7H11O8P, charge -2; SMILES O=P([O-])([O-])O[C@H]1C=C(CO)[C@@H](O)[C@H](O)[C@H]1O
- GTP [GTP(4−)]: CHEBI:37565; formula C10H12N5O14P3, charge -4; SMILES Nc1nc2c(ncn2[C@@H]2O[C@H](COP(=O)([O-])OP(=O)([O-])OP(=O)([O-])[O-])[C@@H](O)[C@H]2O)c(=O)[nH]1
- H(+) [hydron]: CHEBI:15378; formula H, charge 1; SMILES [H+]
Right side:
- GDP-valienol [GDP-valienol(2−)]: CHEBI:91253; formula C17H23N5O15P2, charge -2; SMILES Nc1nc2c(ncn2[C@@H]2O[C@H](COP(=O)([O-])OP(=O)([O-])O[C@H]3C=C(CO)[C@@H](O)[C@H](O)[C@H]3O)[C@@H](O)[C@H]2O)c(=O)[nH]1
- diphosphate [diphosphate(3−)]: CHEBI:33019; formula HO7P2, charge -3; SMILES O=P([O-])([O-])OP(=O)([O-])O
Reaction SMILES (left to right): O=P([O-])([O-])O[C@H]1C=C(CO)[C@@H](O)[C@H](O)[C@H]1O.NC1=NC2=C(N=CN2[C@@H]2O[C@H](COP(=O)([O-])OP(=O)([O-])OP(=O)([O-])[O-])[C@@H](O)[C@H]2O)C(=O)N1.[H+]>>NC1=NC2=C(/N=C\N2[C@@H]2O[C@H](COP(=O)([O-])OP(=O)([O-])O[C@H]3C=C(CO)[C@@H](O)[C@H](O)[C@H]3O)[C@@H](O)[C@H]2O)C(=O)N1.O=P([O-])([O-])OP(=O)([O-])O
Status: approved, chemically balanced.
Cross-references: MetaCyc RXN-17377; KEGG R11402

Enzymes curated in Swiss-Prot (2 proteins, 2 organisms):
- Streptomyces hygroscopicus subsp. jinggangensis (strain 5008): valB, Valienol-1-phosphate guanylyltransferase (H2K888; experimental; PMID:20981366)
- Streptomyces hygroscopicus subsp. limoneus: vldB, Valienol-1-phosphate guanylyltransferase (Q15JG4; experimental; PMID:21766819)

Literature: PMID:21766819, PMID:20981366
